TRP3 (SGD:S000001694)
Organism: Saccharomyces cerevisiae S288C
Type: Gene Ontology causal activity model

Annotated activities:
- TRP3 has indole-3-glycerol-phosphate synthase activity [genetic interaction: PMID 6323449]
- TRP3 acts in L-tryptophan biosynthetic process [mutant phenotype: PMID 10790693]
Other statements:
- TRP3 (contributes to anthranilate synthase activity) [genetic interaction: PMID 3881257]
- TRP3 (located in cytoplasm) [high throughput direct assay: PMID 14562095]
- TRP3 (part of anthranilate synthase complex) [physical interaction: PMID 3881257]